Putative interactions between relaxin receptor signaling and intrinsic NO pathway
Relaxin receptors and nitric oxide synthases: search for the missing link. Silvia Nistri, et al. Reprod Biol Endocrinol. 2003;1:5-5. PMC151800, F1

Putative interactions between relaxin receptor signaling and intrinsic NO pathway. AC: adenylate cyclase Akt: protein kinase B Gs: Gs proteins IκB inhibitor subunit of nuclear factor kappa-B LGR7-8: leucine-rich repeat-containing G protein-coupled receptors 7 and 8 NF-κB nuclear factor kappa-B NO: nitric oxide NOS II: inducible NO synthase NOS III: constitutive NO synthase PI3-K: phosphoinositide 3-kinase PKA: protein kinase A RLX: relaxin

Candidate Mus musculus genes, from OCR of the figure and alias matching: gs, Gs, ac, Nos3
